Transport, Inner Membrane in Escherichia coli UMNK88 (part 3 of 3)
Subsystem of iUMNK88_1353, a genome-scale metabolic model of Escherichia coli UMNK88. It holds 333 reactions and 242 genes.

222. Orotate transport via proton symport (2 H) (periplasm) (OROTt2_2pp)
   2 H+ [periplasm] + Orotate [periplasm] → 2 H+ [cytosol] + Orotate [cytosol]
   Genes: UMNK88_4307
   Rhea 29349, 29348; MetaNetX MNXR102229

223. Phenylacetaldehyde reversible transport via proton symport (periplasm) (PACALDt2rpp)
   H+ [periplasm] + Phenylacetaldehyde [periplasm] ⇌ H+ [cytosol] + Phenylacetaldehyde [cytosol]
   MetaNetX MNXR102313

224. L-phenylalanine reversible transport via proton symport (periplasm) (PHEt2rpp)
   H+ [periplasm] + L-Phenylalanine [periplasm] ⇌ H+ [cytosol] + L-Phenylalanine [cytosol]
   Genes: UMNK88_1876 or UMNK88_110 or UMNK88_605
   Rhea 28926, 28923; MetaNetX MNXR102635

225. 3-phenylpropionate transport via proton symport, reversible (periplasm) (PPPNt2rpp)
   H+ [periplasm] + Phenylpropanoate [periplasm] ⇌ H+ [cytosol] + Phenylpropanoate [cytosol]
   Genes: UMNK88_3188
   MetaNetX MNXR103135

226. L-Prolinylglycine (Pro-Gly) transport via ABC system (periplasm) (PROGLYabcpp)
   ATP [cytosol] + H2O [cytosol] + L-Prolinylglycine [periplasm] → ADP [cytosol] + H+ [cytosol] + Phosphate [cytosol] + L-Prolinylglycine [cytosol]
   Genes: UMNK88_4326 and UMNK88_4324 and UMNK88_4323 and UMNK88_4322 and UMNK88_4321
   MetaNetX MNXR103190

227. L-proline transport via ABC system (periplasm) (PROabcpp)
   ATP [cytosol] + H2O [cytosol] + L-Proline [periplasm] → ADP [cytosol] + H+ [cytosol] + Phosphate [cytosol] + L-Proline [cytosol]
   Genes: proV [UMNK88_3346] and UMNK88_3347 and UMNK88_3348
   Rhea 29816, 29817; MetaNetX MNXR103210

228. L-proline reversible transport via proton symport (periplasm) (PROt2rpp)
   H+ [periplasm] + L-Proline [periplasm] ⇌ H+ [cytosol] + L-Proline [cytosol]
   Genes: UMNK88_4975
   Rhea 28963, 28964; MetaNetX MNXR103211

229. Na+/Proline-L symporter (periplasm) (PROt4pp)
   Sodium [periplasm] + L-Proline [periplasm] → Sodium [cytosol] + L-Proline [cytosol]
   Genes: putP [UMNK88_1172]
   Rhea 28968, 28969; MetaNetX MNXR103197

230. Pantothenate sodium symporter (periplasm) (PNTOt4pp)
   Sodium [periplasm] + (R)-Pantothenate [periplasm] → Sodium [cytosol] + (R)-Pantothenate [cytosol]
   Genes: panF [UMNK88_4018]
   Rhea 29927, 29930; MetaNetX MNXR103054

231. Psicoselysine transport via proton symport (periplasm) (PSCLYSt2pp)
   H+ [periplasm] + Psicoselysine [periplasm] → H+ [cytosol] + Psicoselysine [cytosol]
   Genes: UMNK88_4136
   MetaNetX MNXR103227

232. Propanal transport via channel (periplasm) (PPALtpp)
   Propanal [cytosol] ⇌ Propanal [periplasm]
   MetaNetX MNXR103071

233. Na+/Propionate symporter (periplasm) (PPAt4pp)
   Sodium [periplasm] + Propionate (n-C3:0) [periplasm] → Sodium [cytosol] + Propionate (n-C3:0) [cytosol]
   Genes: putP [UMNK88_1172]
   MetaNetX MNXR103093

234. Putrescine transport via ABC system (periplasm) (PTRCabcpp), EC 3.6.3.31
   ATP [cytosol] + H2O [cytosol] + Putrescine [periplasm] → ADP [cytosol] + H+ [cytosol] + Phosphate [cytosol] + Putrescine [cytosol]
   Genes: (UMNK88_950 and UMNK88_951 and UMNK88_952 and UMNK88_953) or (UMNK88_1456 and UMNK88_1455 and UMNK88_1395 and UMNK88_1394) or (UMNK88_1843 and UMNK88_1844 and UMNK88_1845 and UMNK88_1846)
   Rhea 29998, 29996; MetaNetX MNXR103338

235. Putrescine/ornithine antiporter (periplasm) (PTRCORNt7pp)
   Ornithine [cytosol] + Putrescine [periplasm] ⇌ Ornithine [periplasm] + Putrescine [cytosol]
   Genes: potE [UMNK88_728]
   Rhea 28828, 28830; MetaNetX MNXR103336

236. Arginine/ornithine antiporter (periplasm) (ARGORNt7pp)
   L-Arginine [periplasm] + Ornithine [cytosol] ⇌ L-Arginine [cytosol] + Ornithine [periplasm]
   Genes: UMNK88_2064
   Rhea 34994, 34993; MetaNetX MNXR95946

237. Arginine/agmatine antiport (periplasm) (ARGAGMt7pp)
   Agmatine [cytosol] + L-Arginine [periplasm] ⇌ Agmatine [periplasm] + L-Arginine [cytosol]
   Genes: UMNK88_4979
   Rhea 29654, 29653; MetaNetX MNXR95938

238. L-arginine transport out via proton antiport (cytoplasm to periplasm) (ARGt3pp)
   L-Arginine [cytosol] + H+ [periplasm] → L-Arginine [periplasm] + H+ [cytosol]
   Genes: argO [UMNK88_3619]
   MetaNetX MNXR95954

239. L-arginine transport via ABC system (periplasm) (ARGabcpp), EC 3.6.3.21
   L-Arginine [periplasm] + ATP [cytosol] + H2O [cytosol] → ADP [cytosol] + L-Arginine [cytosol] + H+ [cytosol] + Phosphate [cytosol]
   Genes: (UMNK88_2861 and UMNK88_2858 and UMNK88_2857 and UMNK88_2859) or (UMNK88_959 and UMNK88_956 and UMNK88_957 and UMNK88_960 and UMNK88_958)
   Rhea 29880, 29882; MetaNetX MNXR95952

240. Ornithine transport via ABC system (periplasm) (ORNabcpp), EC 3.6.3.21
   ATP [cytosol] + H2O [cytosol] + Ornithine [periplasm] → ADP [cytosol] + H+ [cytosol] + Ornithine [cytosol] + Phosphate [cytosol]
   Genes: UMNK88_2861 and UMNK88_2858 and UMNK88_2857 and UMNK88_2859
   Rhea 29883, 29885; MetaNetX MNXR102222

241. Putrescine transport in via proton symport (PTRCt2pp)
   H+ [periplasm] + Putrescine [periplasm] → H+ [cytosol] + Putrescine [cytosol]
   Genes: UMNK88_1629 or potE [UMNK88_728]
   Rhea 28891, 28892; MetaNetX MNXR103340

242. L-rhamnose transport via proton symport (periplasm) (RMNtpp)
   H+ [periplasm] + L-Rhamnose [periplasm] → H+ [cytosol] + L-Rhamnose [cytosol]
   Genes: UMNK88_4743
   Rhea 29949, 29950; MetaNetX MNXR104041

243. Pyridoxamine import (PYDAMtpp)
   Pyridoxamine [periplasm] → Pyridoxamine [cytosol]
   Rhea 28468, 28467; MetaNetX MNXR103358

244. Pyridoxine import (PYDXNtpp)
   Pyridoxine [periplasm] → Pyridoxine [cytosol]
   Rhea 28472, 28470; MetaNetX MNXR103364

245. Pyridoxal import (PYDXtpp)
   Pyridoxal [periplasm] → Pyridoxal [cytosol]
   Rhea 28462, 28465; MetaNetX MNXR103370

246. Quinate transport (periplasm) (QUIN2tpp)
   Quinate [periplasm] ⇌ Quinate [cytosol]
   Rhea 35197, 35195; MetaNetX MNXR103397

247. D-sorbitol transport via PEP:Pyr PTS (periplasm) (SBTptspp)
   Phosphoenolpyruvate [cytosol] + D-Sorbitol [periplasm] → Pyruvate [cytosol] + D-Sorbitol 6-phosphate [cytosol]
   Genes: UMNK88_3017 and ptsP [UMNK88_3018] and UMNK88_3374 and UMNK88_3376 and UMNK88_3375
   MetaNetX MNXR104290

248. Phosphatidylethanolamine transport via ABC system (n-C12:0, periplasm) (PE120abcpp)
   ATP [cytosol] + H2O [cytosol] + Phosphatidylethanolamine (didodecanoyl, n-C12:0) [cytosol] → ADP [cytosol] + H+ [cytosol] + Phosphatidylethanolamine (didodecanoyl, n-C12:0) [periplasm] + Phosphate [cytosol]
   Genes: msbA [UMNK88_1067]
   MetaNetX MNXR102441

249. D-ribose transport via ABC system (periplasm) (RIBabcpp), EC 3.6.3.17
   ATP [cytosol] + H2O [cytosol] + D-Ribose [periplasm] → ADP [cytosol] + H+ [cytosol] + Phosphate [cytosol] + D-Ribose [cytosol]
   Genes: (UMNK88_5177 and UMNK88_5174 and UMNK88_5175 and UMNK88_5176) or (UMNK88_4561 and UMNK88_4563 and UMNK88_4562 and UMNK88_4560) or (UMNK88_4952 and UMNK88_4953 and UMNK88_4951)
   Rhea 29904, 29905; MetaNetX MNXR104034

250. Phosphatidylethanolamine transport via ABC system (n-C14:0, periplasm) (PE140abcpp)
   ATP [cytosol] + H2O [cytosol] + Phosphatidylethanolamine (ditetradecanoyl, n-C14:0) [cytosol] → ADP [cytosol] + H+ [cytosol] + Phosphatidylethanolamine (ditetradecanoyl, n-C14:0) [periplasm] + Phosphate [cytosol]
   Genes: msbA [UMNK88_1067]
   MetaNetX MNXR102442

251. L-serine reversible transport via proton symport (periplasm) (SERt2rpp)
   H+ [periplasm] + L-Serine [periplasm] ⇌ H+ [cytosol] + L-Serine [cytosol]
   Genes: stp [UMNK88_3481] or stp [UMNK88_3871]
   Rhea 28888, 28887; MetaNetX MNXR104352

252. L-serine via sodium symport (periplasm) (SERt4pp)
   Sodium [periplasm] + L-Serine [periplasm] → Sodium [cytosol] + L-Serine [cytosol]
   Genes: UMNK88_3845
   Rhea 29576, 29577; MetaNetX MNXR104346

253. Phosphatidylethanolamine transport via ABC system (n-C14:1, periplasm) (PE141abcpp)
   ATP [cytosol] + H2O [cytosol] + Phosphatidylethanolamine (ditetradec-7-enoyl, n-C14:1) [cytosol] → ADP [cytosol] + H+ [cytosol] + Phosphatidylethanolamine (ditetradec-7-enoyl, n-C14:1) [periplasm] + Phosphate [cytosol]
   Genes: msbA [UMNK88_1067]
   MetaNetX MNXR102443

254. Phosphatidylethanolamine transport via ABC system (n-C16:0, periplasm) (PE160abcpp)
   ATP [cytosol] + H2O [cytosol] + Phosphatidylethanolamine (dihexadecanoyl, n-C16:0) [cytosol] → ADP [cytosol] + H+ [cytosol] + Phosphatidylethanolamine (dihexadecanoyl, n-C16:0) [periplasm] + Phosphate [cytosol]
   Genes: msbA [UMNK88_1067]
   MetaNetX MNXR102444

255. Shikimate transport in via proton symport (periplasm) (SKMt2pp)
   H+ [periplasm] + Shikimate [periplasm] → H+ [cytosol] + Shikimate [cytosol]
   Genes: UMNK88_2503
   Rhea 28973, 28972; MetaNetX MNXR104393

256. Sucrose transport via PEP:Pyr  (periplasm) (SUCptspp)
   Phosphoenolpyruvate [cytosol] + Sucrose [periplasm] → Pyruvate [cytosol] + Sucrose 6-phosphate [cytosol]
   Genes: ptbA [UMNK88_3019] and UMNK88_3032 and UMNK88_3017 and ptsP [UMNK88_3018]
   MetaNetX MNXR104643

257. Phosphatidylethanolamine transport via ABC system (n-C16:1, periplasm) (PE161abcpp)
   ATP [cytosol] + H2O [cytosol] + Phosphatidylethanolamine (dihexadec-9enoyl, n-C16:1) [cytosol] → ADP [cytosol] + H+ [cytosol] + Phosphatidylethanolamine (dihexadec-9enoyl, n-C16:1) [periplasm] + Phosphate [cytosol]
   Genes: msbA [UMNK88_1067]
   MetaNetX MNXR102445

258. Sulfoacetate transport via ABC system (periplasm) (SULFACabcpp)
   ATP [cytosol] + H2O [cytosol] + Sulfoacetate [periplasm] → ADP [cytosol] + H+ [cytosol] + Phosphate [cytosol] + Sulfoacetate [cytosol]
   Genes: UMNK88_1091 and UMNK88_1088 and UMNK88_1089
   MetaNetX MNXR104645

259. Phosphatidylethanolamine transport via ABC system (n-C18:0, periplasm) (PE180abcpp)
   ATP [cytosol] + H2O [cytosol] + Phosphatidylethanolamine (dioctadecanoyl, n-C18:0) [cytosol] → ADP [cytosol] + H+ [cytosol] + Phosphatidylethanolamine (dioctadecanoyl, n-C18:0) [periplasm] + Phosphate [cytosol]
   Genes: msbA [UMNK88_1067]
   MetaNetX MNXR102450

260. D-tartrate transport via proton symport (3 H) (periplasm) (TARTt2_3pp)
   3 H+ [periplasm] + D-tartrate [periplasm] → 3 H+ [cytosol] + D-tartrate [cytosol]
   Genes: UMNK88_4987
   MetaNetX MNXR104725

261. Taurine transport via ABC system (periplasm) (TAURabcpp), EC 3.6.3.36
   ATP [cytosol] + H2O [cytosol] + Taurine [periplasm] → ADP [cytosol] + H+ [cytosol] + Phosphate [cytosol] + Taurine [cytosol]
   Genes: tauA [UMNK88_415] and UMNK88_416 and UMNK88_417
   Rhea 14614, 14615; MetaNetX MNXR104732

262. Phosphatidylethanolamine transport via ABC system (n-C18:1, periplasm) (PE181abcpp)
   ATP [cytosol] + H2O [cytosol] + Phosphatidylethanolamine (dioctadec-11-enoyl, n-C18:1) [cytosol] → ADP [cytosol] + H+ [cytosol] + Phosphatidylethanolamine (dioctadec-11-enoyl, n-C18:1) [periplasm] + Phosphate [cytosol]
   Genes: msbA [UMNK88_1067]
   MetaNetX MNXR102459

263. Thiol:disulfide reductase (DsbC) (TDSR1)
   Protein disulfide isomerase II (oxidized) [periplasm] + Fused thiol:disulfide interchange protein (reduced) [cytosol] → Protein disulfide isomerase II (reduced) [periplasm] + Fused thiol:disulfide interchange protein (oxidized) [cytosol]
   Genes: UMNK88_3586 and UMNK88_5074
   MetaNetX MNXR104764

264. Thiol:disulfide reductase (DsbG) (TDSR2)
   Fused thiol:disulfide interchange protein (reduced) [cytosol] + Periplasmic disulfide isomerase/thiol-disulphide oxidase (oxidized) [periplasm] → Fused thiol:disulfide interchange protein (oxidized) [cytosol] + Periplasmic disulfide isomerase/thiol-disulphide oxidase (reduced) [periplasm]
   Genes: UMNK88_5074 and dsbG [UMNK88_639]
   MetaNetX MNXR104765

265. Thymidine transport in via proton symport (periplasm) (THMDt2pp_copy1)
   H+ [periplasm] + Thymidine [periplasm] → H+ [cytosol] + Thymidine [cytosol]
   Genes: UMNK88_2992 or UMNK88_3663
   Rhea 29957, 29958; MetaNetX MNXR104818

266. Thymidine transport in via proton symport (periplasm) (THMDt2pp_copy2)
   H+ [periplasm] + Thymidine [periplasm] ⇌ H+ [cytosol] + Thymidine [cytosol]
   Genes: UMNK88_3007
   Rhea 29957, 29958; MetaNetX MNXR104818

267. Thiamine transport via ABC system (periplasm) (THMabcpp)
   ATP [cytosol] + H2O [cytosol] + Thiamin [periplasm] → ADP [cytosol] + H+ [cytosol] + Phosphate [cytosol] + Thiamin [cytosol]
   Genes: thiB [UMNK88_66] and thiP [UMNK88_65] and thiQ [UMNK88_64]
   MetaNetX MNXR138862

268. Thymine transport out via proton antiport (periplasm) (THYMt3pp)
   H+ [periplasm] + Thymine [cytosol] → H+ [cytosol] + Thymine [periplasm]
   MetaNetX MNXR104854

269. L-tyrosine reversible transport via proton symport (periplasm) (TYRt2rpp)
   H+ [periplasm] + L-Tyrosine [periplasm] ⇌ H+ [cytosol] + L-Tyrosine [cytosol]
   Genes: UMNK88_1876 or UMNK88_2381 or UMNK88_110 or UMNK88_605
   Rhea 28876, 28875; MetaNetX MNXR105003

270. Phosphatidylglycerol transport via ABC system (n-C12:0, periplasm) (PG120abcpp)
   ATP [cytosol] + H2O [cytosol] + Phosphatidylglycerol (didodecanoyl, n-C12:0) [cytosol] → ADP [cytosol] + H+ [cytosol] + Phosphatidylglycerol (didodecanoyl, n-C12:0) [periplasm] + Phosphate [cytosol]
   Genes: msbA [UMNK88_1067]
   MetaNetX MNXR102516

271. Trehalose transport via PEP:Pyr PTS (periplasm) (TREptspp), EC 2.7.1.69
   Phosphoenolpyruvate [cytosol] + Trehalose [periplasm] → Pyruvate [cytosol] + Alpha,alpha'-Trehalose 6-phosphate [cytosol]
   Genes: ptbA [UMNK88_3019] and UMNK88_3017 and ptsP [UMNK88_3018] and treP [UMNK88_5187]
   MetaNetX MNXR104931

272. Phosphatidylglycerol transport via ABC system (n-C14:0, periplasm) (PG140abcpp)
   ATP [cytosol] + H2O [cytosol] + Phosphatidylglycerol (ditetradecanoyl, n-C14:0) [cytosol] → ADP [cytosol] + H+ [cytosol] + Phosphatidylglycerol (ditetradecanoyl, n-C14:0) [periplasm] + Phosphate [cytosol]
   Genes: msbA [UMNK88_1067]
   MetaNetX MNXR102517

273. Phosphatidylglycerol transport via ABC system (n-C14:1, periplasm) (PG141abcpp)
   ATP [cytosol] + H2O [cytosol] + Phosphatidylglycerol (ditetradec-7-enoyl, n-C14:1) [cytosol] → ADP [cytosol] + H+ [cytosol] + Phosphatidylglycerol (ditetradec-7-enoyl, n-C14:1) [periplasm] + Phosphate [cytosol]
   Genes: msbA [UMNK88_1067]
   MetaNetX MNXR102518

274. L-tryptophan reversible transport via proton symport (periplasm) (TRPt2rpp)
   H+ [periplasm] + L-Tryptophan [periplasm] ⇌ H+ [cytosol] + L-Tryptophan [cytosol]
   Genes: UMNK88_3921 or UMNK88_4518 or UMNK88_1876 or UMNK88_110
   Rhea 28882, 28881; MetaNetX MNXR104950

275. Uracil transport in via proton symport (periplasm) (URAt2pp_copy1)
   H+ [periplasm] + Uracil [periplasm] → H+ [cytosol] + Uracil [cytosol]
   Genes: UMNK88_3093
   Rhea 29242, 29239; MetaNetX MNXR105148

276. Uracil transport in via proton symport (periplasm) (URAt2pp_copy2)
   H+ [periplasm] + Uracil [periplasm] ⇌ H+ [cytosol] + Uracil [cytosol]
   Genes: UMNK88_1161
   Rhea 29242, 29239; MetaNetX MNXR105148

277. Urea transport via facilitate diffusion (periplasm) (UREAtpp)
   Urea [periplasm] ⇌ Urea [cytosol]
   Genes: UMNK88_4764
   Rhea 32802, 32799; MetaNetX MNXR105156

278. Uridine transport in via proton symport (periplasm) (URIt2pp_copy1)
   H+ [periplasm] + Uridine [periplasm] → H+ [cytosol] + Uridine [cytosol]
   Genes: UMNK88_2992 or UMNK88_3663
   Rhea 29953, 29954; MetaNetX MNXR105166

279. Uridine transport in via proton symport (periplasm) (URIt2pp_copy2)
   H+ [periplasm] + Uridine [periplasm] ⇌ H+ [cytosol] + Uridine [cytosol]
   Genes: UMNK88_3007
   Rhea 29953, 29954; MetaNetX MNXR105166

280. L-valine transport via ABC system (periplasm) (VALabcpp)
   ATP [cytosol] + H2O [cytosol] + L-Valine [periplasm] → ADP [cytosol] + H+ [cytosol] + Phosphate [cytosol] + L-Valine [cytosol]
   Genes: UMNK88_4223 and UMNK88_4224 and UMNK88_4226 and UMNK88_4230 and UMNK88_4225
   Rhea 29805, 29803; MetaNetX MNXR105187

281. L-valine reversible transport via proton symport (periplasm) (VALt2rpp)
   H+ [periplasm] + L-Valine [periplasm] ⇌ H+ [cytosol] + L-Valine [cytosol]
   Genes: brnQ [UMNK88_451] or (UMNK88_3352 and UMNK88_3351)
   MetaNetX MNXR105188

282. Xanthine transport in via proton symport (periplasm) (XANt2pp)
   H+ [periplasm] + Xanthine [periplasm] → H+ [cytosol] + Xanthine [cytosol]
   Genes: UMNK88_4459 or pbuX [UMNK88_3574]
   Rhea 29663, 29665; MetaNetX MNXR105227

283. Xanthine reversible transport (periplasm) (XANtpp)
   Xanthine [periplasm] ⇌ Xanthine [cytosol]
   MetaNetX MNXR105226

284. Xanthosine transport via proton symport (periplasm) (XTSNt2rpp)
   H+ [periplasm] + Xanthosine [periplasm] ⇌ H+ [cytosol] + Xanthosine [cytosol]
   Genes: UMNK88_3007
   Rhea 28940, 28942; MetaNetX MNXR105246

285. L-xylulose transport in via proton symport (periplasm) (XYLUt2pp)
   H+ [periplasm] + L-Xylulose [periplasm] → H+ [cytosol] + L-Xylulose [cytosol]
   Genes: UMNK88_4362 and UMNK88_4363 and UMNK88_4364
   MetaNetX MNXR138930

286. D-xylose transport via ABC system (periplasm) (XYLabcpp)
   ATP [cytosol] + H2O [cytosol] + D-Xylose [periplasm] → ADP [cytosol] + H+ [cytosol] + Phosphate [cytosol] + D-Xylose [cytosol]
   Genes: xylF [UMNK88_4351] and xylG [UMNK88_4352] and UMNK88_4353
   Rhea 29902, 29900; MetaNetX MNXR105268

287. D-xylose transport in via proton symport (periplasm) (XYLt2pp)
   H+ [periplasm] + D-Xylose [periplasm] → H+ [cytosol] + D-Xylose [cytosol]
   Genes: UMNK88_4885
   Rhea 28959, 28960; MetaNetX MNXR105271

288. 1-deoxy-d-xyluose transport (DXYLUDtpp)
   1-deoxy-D-xylulose [periplasm] + H+ [periplasm] → 1-deoxy-D-xylulose [cytosol] + H+ [cytosol]
   MetaNetX MNXR97834

289. N-Acetyl-D-galactosamine transport via PEP:Pyr PTS  (periplasm) (ACGALptspp)
   N-Acetyl-D-galactosamine [periplasm] + Phosphoenolpyruvate [cytosol] → N Acetyl D galactosamine 6 phosphate [cytosol] + Pyruvate [cytosol]
   Genes: UMNK88_3890 and UMNK88_3891 and UMNK88_3892 and UMNK88_3893 and nagA [UMNK88_3894]
   MetaNetX MNXR95243

290. 4-hydroxy-L-threonine transport (4HTHRtrpp)
   4-Hydroxy-L-threonine [periplasm] + H+ [periplasm] ⇌ 4-Hydroxy-L-threonine [cytosol] + H+ [cytosol]
   Genes: stp [UMNK88_3871]
   MetaNetX MNXR95026

291. L-arabinose transport via ABC system (periplasm) (ARBabcpp), EC 3.6.3.17
   L-Arabinose [periplasm] + ATP [cytosol] + H2O [cytosol] → ADP [cytosol] + L-Arabinose [cytosol] + H+ [cytosol] + Phosphate [cytosol]
   Genes: UMNK88_2371 and UMNK88_2370 and UMNK88_2369
   MetaNetX MNXR95935

292. L-arabinose transport via proton symport (periplasm) (ARBt2rpp)
   L-Arabinose [periplasm] + H+ [periplasm] ⇌ L-Arabinose [cytosol] + H+ [cytosol]
   Genes: UMNK88_3526
   MetaNetX MNXR95936

293. L-arabinose transport via proton antiport (periplasm) (ARBt3ipp)
   L-Arabinose [cytosol] + H+ [periplasm] → L-Arabinose [periplasm] + H+ [cytosol]
   Genes: UMNK88_1949
   MetaNetX MNXR95937

294. Lysine/Cadaverine antiporter (periplasm) (CADVtpp)
   1,5-Diaminopentane [cytosol] + H+ [periplasm] + L-Lysine [periplasm] → 1,5-Diaminopentane [periplasm] + H+ [cytosol] + L-Lysine [cytosol]
   Genes: UMNK88_4999
   MetaNetX MNXR96445

295. L-lysine transport out via proton antiport (cytoplasm to periplasm) (LYSt3pp)
   H+ [periplasm] + L-Lysine [cytosol] → H+ [cytosol] + L-Lysine [periplasm]
   Genes: argO [UMNK88_3619]
   MetaNetX MNXR101267

296. L-lysine transport via ABC system (periplasm) (LYSabcpp), EC 3.6.3.21
   ATP [cytosol] + H2O [cytosol] + L-Lysine [periplasm] → ADP [cytosol] + H+ [cytosol] + L-Lysine [cytosol] + Phosphate [cytosol]
   Genes: UMNK88_2861 and UMNK88_2858 and UMNK88_2857 and UMNK88_2859
   Rhea 29887, 29888; MetaNetX MNXR101265

297. L-lysine transport in via proton symport (periplasm) (LYSt2pp)
   H+ [periplasm] + L-Lysine [periplasm] → H+ [cytosol] + L-Lysine [cytosol]
   Genes: UMNK88_2701
   Rhea 28913, 28914; MetaNetX MNXR101266

298. Citrate transport out via proton antiport (periplasm) (CITt3pp)
   Citrate [cytosol] + H+ [periplasm] → Citrate [periplasm] + H+ [cytosol]
   MetaNetX MNXR96747

299. Citrate transport via succinate antiport (periplasm) (CITt7pp)
   Citrate [periplasm] + Succinate [cytosol] → Citrate [cytosol] + Succinate [periplasm]
   Genes: UMNK88_648
   Rhea 28837, 28836; MetaNetX MNXR96752

300. Succinate transport via proton symport (2 H) (periplasm) (SUCCt2_2pp)
   2 H+ [periplasm] + Succinate [periplasm] → 2 H+ [cytosol] + Succinate [cytosol]
   Genes: UMNK88_4307
   Rhea 29305, 29306; MetaNetX MNXR104620

301. Succinate:aspartate antiporter (periplasm) (SUCASPtpp)
   L-Aspartate [periplasm] + Succinate [cytosol] → L-Aspartate [cytosol] + Succinate [periplasm]
   Genes: UMNK88_5076 or UMNK88_4987 or dcuC [UMNK88_657]
   Rhea 29343, 29345; MetaNetX MNXR104611 Closed in the default model.

302. Succintate transport via proton symport (3 H) (periplasm) (SUCCt2_3pp)
   3 H+ [periplasm] + Succinate [periplasm] → 3 H+ [cytosol] + Succinate [cytosol]
   Genes: UMNK88_4987 or UMNK88_5076
   MetaNetX MNXR104621

303. Succinate transport out via proton antiport (periplasm) (SUCCt3pp)
   H+ [periplasm] + Succinate [cytosol] → H+ [cytosol] + Succinate [periplasm]
   MetaNetX MNXR104623

304. Tartrate/succinate antiporter (periplasm) (TARTRt7pp)
   Succinate [cytosol] + L-tartrate [periplasm] ⇌ Succinate [periplasm] + L-tartrate [cytosol]
   Genes: UMNK88_3815
   Rhea 29259, 29260; MetaNetX MNXR104723

305. Succinate:fumarate antiporter (periplasm) (SUCFUMtpp)
   Fumarate [periplasm] + Succinate [cytosol] → Fumarate [cytosol] + Succinate [periplasm]
   Genes: UMNK88_4987 or dcuC [UMNK88_657] or UMNK88_5076
   Rhea 29326, 29324; MetaNetX MNXR104633 Closed in the default model.

306. Succinate:malate antiporter (periplasm) (SUCMALtpp)
   L-Malate [periplasm] + Succinate [cytosol] → L-Malate [cytosol] + Succinate [periplasm]
   Genes: UMNK88_5076 or UMNK88_4987 or dcuC [UMNK88_657]
   Rhea 29329, 29327; MetaNetX MNXR97456 Closed in the default model.

307. L-malate transport out via proton antiport (periplasm) (MALt3pp)
   H+ [periplasm] + L-Malate [cytosol] → H+ [cytosol] + L-Malate [periplasm]
   MetaNetX MNXR101373

308. Malate transport via proton symport (2 H) (periplasm) (MALt2_2pp)
   2 H+ [periplasm] + L-Malate [periplasm] → 2 H+ [cytosol] + L-Malate [cytosol]
   Genes: UMNK88_4307
   Rhea 29341, 29340; MetaNetX MNXR101370

309. Malate transport via proton symport (3 H) (periplasm) (MALt2_3pp)
   3 H+ [periplasm] + L-Malate [periplasm] → 3 H+ [cytosol] + L-Malate [cytosol]
   Genes: UMNK88_4987 or UMNK88_5076
   MetaNetX MNXR101371

310. Succinate:D-tartrate antiporter (periplasm) (SUCTARTtpp)
   Succinate [cytosol] + D-tartrate [periplasm] → Succinate [periplasm] + D-tartrate [cytosol]
   Genes: UMNK88_4987
   Rhea 34763, 34764; MetaNetX MNXR104642 Closed in the default model.

311. D-carnitine transport via ABC system (periplasm) (CRNDabcpp)
   ATP [cytosol] + D-Carnitine [periplasm] + H2O [cytosol] → ADP [cytosol] + D-Carnitine [cytosol] + H+ [cytosol] + Phosphate [cytosol]
   Genes: proV [UMNK88_3346] and UMNK88_3347 and UMNK88_3348
   MetaNetX MNXR96902

312. D-carnitine outward transport (H+ antiport) (CRNDt2rpp)
   D-Carnitine [periplasm] + H+ [periplasm] ⇌ D-Carnitine [cytosol] + H+ [cytosol]
   Genes: UMNK88_4975
   MetaNetX MNXR96903

313. L-carnitine/D-carnitine antiporter (periplasm) (CRNt8pp)
   D-Carnitine [cytosol] + L-Carnitine [periplasm] → D-Carnitine [periplasm] + L-Carnitine [cytosol]
   Genes: UMNK88_40
   MetaNetX MNXR96909

314. L-cysteine export via ABC system (cytoplasm to periplasm) (CYSabc2pp), EC 3.6.3.21
   ATP [cytosol] + L-Cysteine [cytosol] + H2O [cytosol] → ADP [cytosol] + L-Cysteine [periplasm] + H+ [cytosol] + Phosphate [cytosol]
   Genes: UMNK88_982 and cydD [UMNK88_983]
   Rhea 32796, 32797; MetaNetX MNXR97026

315. L-cysteine uptake via ABC system (periplasm) (CYSabcpp), EC 3.6.3.21
   ATP [cytosol] + L-Cysteine [periplasm] + H2O [cytosol] → ADP [cytosol] + L-Cysteine [cytosol] + H+ [cytosol] + Phosphate [cytosol]
   Rhea 32798, 32796; MetaNetX MNXR97025

316. L-cysteine export via facilitated transport (CYStpp)
   L-Cysteine [cytosol] → L-Cysteine [periplasm]
   Genes: UMNK88_3231 or UMNK88_1960
   Rhea 29655, 29656; MetaNetX MNXR97029

317. Formate transport via proton symport (uptake only, periplasm) (FORt2pp)
   Formate [periplasm] + H+ [periplasm] → Formate [cytosol] + H+ [cytosol]
   Genes: fnt [UMNK88_1056] or fnt [UMNK88_3088]
   MetaNetX MNXR99621

318. Formate transport via diffusion (cytoplasm to periplasm) (FORtppi)
   Formate [cytosol] → Formate [periplasm]
   Genes: fnt [UMNK88_1056] or fnt [UMNK88_3088]
   Rhea 29681, 29680; MetaNetX MNXR99620

319. Glutathione export via ABC system (cytoplasm to periplasm) (GTHRDabc2pp)
   ATP [cytosol] + Reduced glutathione [cytosol] + H2O [cytosol] → ADP [cytosol] + Reduced glutathione [periplasm] + H+ [cytosol] + Phosphate [cytosol]
   Genes: UMNK88_982 and cydD [UMNK88_983]
   Rhea 29788, 29791; MetaNetX MNXR100447

320. Reduced glutathione via ABC system (periplasm) (GTHRDabcpp)
   ATP [cytosol] + Reduced glutathione [periplasm] + H2O [cytosol] → ADP [cytosol] + Reduced glutathione [cytosol] + H+ [cytosol] + Phosphate [cytosol]
   Genes: UMNK88_870 and UMNK88_871 and UMNK88_872 and UMNK88_873
   Rhea 29788, 29787; MetaNetX MNXR100448

321. Melibiose transport in via symport (periplasm) (MELIBt2pp)
   H+ [periplasm] + Melibiose [periplasm] → H+ [cytosol] + Melibiose [cytosol]
   Genes: UMNK88_4984
   MetaNetX MNXR138587

322. Melibiose transport in via antiport (periplasm) (MELIBt3ipp)
   H+ [periplasm] + Melibiose [cytosol] → H+ [cytosol] + Melibiose [periplasm]
   Genes: UMNK88_1949
   MetaNetX MNXR138588

323. Lactose transport via proton aniport (periplasm) (LCTSt3ipp)
   H+ [periplasm] + Lactose [cytosol] → H+ [cytosol] + Lactose [periplasm]
   Genes: UMNK88_2717 or UMNK88_69 or UMNK88_1949
   Rhea 28864, 28866; MetaNetX MNXR101026

324. Lactose transport via proton symport (periplasm) (LCTStpp)
   H+ [periplasm] + Lactose [periplasm] ⇌ H+ [cytosol] + Lactose [cytosol]
   Genes: UMNK88_393
   Rhea 28869, 28868; MetaNetX MNXR101025

325. Spermidine transport via ABC system (periplasm) (SPMDabcpp), EC 3.6.3.31
   ATP [cytosol] + H2O [cytosol] + Spermidine [periplasm] → ADP [cytosol] + H+ [cytosol] + Phosphate [cytosol] + Spermidine [cytosol]
   Genes: (UMNK88_1456 and UMNK88_1455 and UMNK88_1395 and UMNK88_1394) or (UMNK88_1843 and UMNK88_1844 and UMNK88_1845 and UMNK88_1846)
   Rhea 30000, 29999; MetaNetX MNXR104494

326. Spermidine transport out via proton antiport (periplasm) (SPMDt3pp)
   H+ [periplasm] + Spermidine [cytosol] → H+ [cytosol] + Spermidine [periplasm]
   Genes: UMNK88_2058 and UMNK88_2059
   Rhea 28737, 28738; MetaNetX MNXR104497

327. L-threonine transport via ABC system (periplasm) (THRabcpp)
   ATP [cytosol] + H2O [cytosol] + L-Threonine [periplasm] → ADP [cytosol] + H+ [cytosol] + Phosphate [cytosol] + L-Threonine [cytosol]
   Genes: UMNK88_4223 and UMNK88_4224 and UMNK88_4226 and UMNK88_4230 and UMNK88_4225
   MetaNetX MNXR104849

328. L-threonine efflux transport via proton antiport (periplasm) (THRt2pp)
   H+ [periplasm] + L-Threonine [cytosol] → H+ [cytosol] + L-Threonine [periplasm]
   Genes: UMNK88_853 or UMNK88_4636
   Rhea 28997, 28998; MetaNetX MNXR104851

329. L-threonine reversible transport via proton symport (periplasm) (THRt2rpp)
   H+ [periplasm] + L-Threonine [periplasm] ⇌ H+ [cytosol] + L-Threonine [cytosol]
   Genes: stp [UMNK88_3871]
   Rhea 28886, 28885; MetaNetX MNXR104850

330. L-threonine  via sodium symport (periplasm) (THRt4pp)
   Sodium [periplasm] + L-Threonine [periplasm] → Sodium [cytosol] + L-Threonine [cytosol]
   Genes: UMNK88_3845
   MetaNetX MNXR104842

331. D-arabinose transport via proton antiport (periplasm) (DARBt3ipp)
   D Arabinose [cytosol] + H+ [periplasm] → D Arabinose [periplasm] + H+ [cytosol]
   Genes: UMNK88_1949
   MetaNetX MNXR97149

332. D-arabinose transport via proton symport (periplasm) (DARBt2rpp)
   D Arabinose [periplasm] + H+ [periplasm] ⇌ D Arabinose [cytosol] + H+ [cytosol]
   Genes: UMNK88_3526
   MetaNetX MNXR97148

333. D-arabinose transport via ABC system (periplasm) (DARBabcpp)
   D Arabinose [periplasm] + ATP [cytosol] + H2O [cytosol] → ADP [cytosol] + D Arabinose [cytosol] + H+ [cytosol] + Phosphate [cytosol]
   Genes: UMNK88_2371 and UMNK88_2370 and UMNK88_2369
   MetaNetX MNXR95934